her4.5 (ZFIN:ZDB-GENE-081031-106)
GO-CAM causal activity model. Organism: Danio rerio.

Annotated activities:
- her4.5 acts causally upstream of or within peripheral nervous system neuron axonogenesis [PMID 19084503]